Automatic matches of the figure's words to Homo sapiens gene names (unchecked): ARF6, ADAM17, FURIN, PACS1, SYK

Caption: Protein traffic steps mediated by PACS-1 and PACS-2. (A) PACS-1 mediates the sorting of client proteins from late endosomes (LE) to the TGN, from early endosomes (EE) to the plasma membrane (PM), as well as delivery to the primary cilium. PACS-2 mediates the localization of cargo proteins to the ER, from early endosomes to the TGN or plasma membrane, and also promotes MAM integrity. (B) HIV-1 Nef usurps the sorting steps mediated by PACS-2 and PACS-1 to downregulate the levels of cell surface MHC-I in CD4+ T-cells. Nef binds to Akt-phosphorylated PACS-2 on early endosomes (; , and L.T. and G.T., unpublished results). This allows Nef to traffic to the TGN region where it binds and activates a Src family kinase (SFK; Hck, Src or Lyn). The Nef–SFK complex then recruits ZAP-70 (in T-cells) or Syk (in monocytes and other cell types) and a class I PI3K, which increases the level of PIP3 (maroon circles) at the plasma membrane. This recruits an ARF6 GEF that accelerates MHC-I internalization through an ARF6-regulated endocytic pathway. Nef diverts the internalized MHC-I molecules from their local recycling compartment (dashed line) and combines with AP-1 and PACS-1 to transport MHC-I through early and late endosomes and sequester it in the TGN. The identity of the precise compartment containing Nef, MHC-I, AP-1 and PACS-1 is under investigation. This MHC-I downregulation pathway protects HIV-1 from CD8+ T-cell killing thereby allowing the virus to evade immune surveillance. Thus, small-molecule inhibition of the multi-kinase complex re-exposes MHC-I on the cells surface and sensitizes HIV-1-infected cells to CD8+ T-cell killing. The steps shown here depict the ‘signaling mode’ of HIV-1 Nef-induced immune evasion, which HIV-1 implements during the first 48 h post infection. A detailed discussion of Nef-induced immune evasion is presented elsewhere (; ).
Paper: Caught in the act – protein adaptation and the expanding roles of the PACS proteins in tissue homeostasis and disease. Gary Thomas, et al. J Cell Sci. 2017 Jun 1;130(11):1865-1876. PMC5482974, F3
Pathway figure: Protein traffic steps mediated by PACS-1 and PACS-2
